Reaction: 3 H2O + 2-Amino-4-oxo-6-(erythro-1',2',3'-trihydroxypropyl)-7,8-dihydroxypteridine triphosphate <-> 3 Phosphate + 2-Amino-4-oxo-6-(1',2'-dioxoprolyl)-7,8-dihydroxypteridine (SABIO-RK)